Canto-Encalada2022-FBA of simultaneous degradation of ammonia and pollutants (BioModels BIOMD0000001061): Glycerophospholipid metabolism
Organism: Nitrosomonas europaea
2 reactions and 1 gene.
The model assigns no subsystems; reactions are grouped by the KEGG pathway of their KEGG reaction, so a group may be only a fragment of its pathway.

- CTP + Glycerol 3-phosphate + H+ -> CDPglycerol + Diphosphate in the cytosol. Glycerol-3-phosphate cytidylyltransferase (EC 2.7.7.39), no gene assigned.
- Glycerol 3-phosphate + Nicotinamide adenine dinucleotide phosphate <-> Dihydroxyacetone phosphate + H+ + Nicotinamide adenine dinucleotide phosphate - reduced in the cytosol. Glycerol-3-phosphate dehydrogenase (NADP) (EC 1.1.1.94), encoded by ALW85_RS08910.